Pathway figure: Viral infection elicits a variety of antiviral cellular responses
Paper: Pharmacologic and Chemical Adjuvants in Tumor Virotherapy. Christopher Alvarez-Breckenridge, et al. Chem Rev. ;109(7):3125-3140. PMC2790404, F2
Automatic matches of the figure's words to Homo sapiens gene names (unchecked): TLR3, IRF3, IFNE

Caption: Viral infection elicits a variety of antiviral cellular responses. Following viral infection, viral pathogen-associated molecular patterns are detected through both TLR and RIG pathways as described in the text. Following the activation of each pathway, signals are relayed to interferon regulatory factors and NF-κB, leading to their translocation from the cytoplasm into the nucleus. Upon arrival in the nucleus, they activate the transcription of a variety of antiviral mediators that limit viral replication and spread.
